Relations of Homo sapiens INPP5A in Comparative Toxicogenomics Database, through Pathway Commons
Gene-to-gene relations here were derived automatically, often by joining two papers through a shared chemical. They need not mean that one gene acts on the other.

INPP5A controls consumption of 1D-myo-inositol 1,4,5-trisphosphate.
INPP5A has its expression controlled by ESR2 [PMID 19059307, 20404318].
INPP5A is affected by (-)-epigallocatechin 3-gallate [PMID 22079256]; 17beta-estradiol [PMID 20404318]; 4,4'-sulfonyldiphenol [PMID 31601247]; Aflatoxin B2 alpha [PMID 30157460]; Arsenic [PMID 25304211]; Resveratrol [PMID 23557933]; acrylamide [PMID 32763439]; aflatoxin B1 [PMID 20106945, 21641981, 27153756, 30157460]; all-trans-retinoic acid [PMID 33167477]; arsenite(3-) [PMID 23974009]; benzo[a]pyrene [PMID 19770486, 20106945, 21632981, 26238291, 27901495, 30157460 and 1 more]; benzo[a]pyrene diol epoxide I [PMID 19150397, 26238291]; benzo[e]pyrene [PMID 30157460]; bisphenol A [PMID 29275510, 31601247]; cisplatin [PMID 19561079, 27392435]; copper(II) sulfate [PMID 19549813]; cyclosporin A [PMID 20106945]; doxorubicin [PMID 29803840]; fulvestrant [PMID 31601247]; geldanamycin [PMID 26705709]; lead(0) [PMID 28903495]; methapyrilene [PMID 30157460]; ozone [PMID 35430440]; paracetamol [PMID 21420995]; polyphosphates [PMID 18574825].
INPP5A is affected by potassium chromate [PMID 22079256]; raloxifene hydrochloride [PMID 19059307]; sunitinib [PMID 31533062]; tamoxifen [PMID 19059307]; trichostatin A [PMID 28542535]; urethane [PMID 28818685]; valproic acid [PMID 23179753, 29154799].